# dihydropyrimidinase-related protein 2
KEGG ortholog K07528
Symbol: DPYSL2, CRMP2

[Pathways]
- Axon guidance (map04360)

[Functional classification]
- KEGG Orthology (KO) > Brite Hierarchies > Protein families: signaling and cellular processes > Cytoskeleton proteins
- Cytoskeleton proteins > Eukaryotic cytoskeleton proteins > Actin filaments / Microfilaments > Actin-binding proteins > Others

[Genes in model organisms]
- Homo sapiens (human): DPYSL2
- Mus musculus (house mouse): Dpysl2
- Rattus norvegicus (rat): Dpysl2
- Danio rerio (zebrafish): dpysl2b, dpysl2a

[References]
- Goshima Y et al. Collapsin-induced growth cone collapse mediated by an intracellular protein related to UNC-33. Nature 376:509-14 (1995) PMID:7637782
- Inagaki N et al. CRMP-2 induces axons in cultured hippocampal neurons. Nat Neurosci 4:781-2 (2001) doi:10.1038/90476
